HBB
Organism: Homo sapiens

Complexes listed under this subunit:
- hb:hp: HP, HBB, HBA1 [Compleat, PDB, SIGNOR; PMID 19740759; PDB:4x0l]
- HP, HBB, HBA1, CD163 x2 [PDB; PDB:9hek, PDB:9fhb, PDB:9fmu, PDB:9fno, PDB:9hej, PDB:9nb8, PDB:9nb6]
- Hemoglobin Portland-2 complex: HBZ x2, HBB x2 [ComplexPortal, PDB; PMID 11159543, 6539334, 14755292, 24100324, 19740759; PDB:3w4u]
- Hemoglobin HbH complex: HBB x4 [ComplexPortal, PDB; PMID 19740759, 14755292, 8114097, 10080899; PDB:1ch4, PDB:6fqf, PDB:1cbm, PDB:1cbl]
- Hemoglobin: HBB x2, HBA1 x2 [ComplexPortal, PDB, SIGNOR; PMID 7518430, 14755292, 8292032, 16765986; PDB:2hbs, PDB:1j7y, PDB:1cls, PDB:6kah, PDB:9cqt, PDB:3hhb, PDB:1bij, PDB:8fdk]